YBL036C (PLPHP ortholog) involved in vitamin B6 metabolism
Organism: Saccharomyces cerevisiae S288C
Type: Gene Ontology causal activity model

Activities:
1. pyridoxal phosphate binding, enabled by YBL036C [direct assay: PMID 12499548]
   part of: vitamin B6 metabolic process [PMID 37451483]

Gene products: YBL036C